RGA2
Saccharomyces cerevisiae S288C, Gene Ontology annotations (SGD)

Regulator gene: S000002787, GTPase-activating protein RGA2

Regulated targets (1):
- CDC42 (S000004219), Rho family GTPase CDC42: target of GTPase activator activity, direct assay, PMID 12455995; target of GTPase activator activity, ISA, PMID 12455995
